10 reactions in ModelSEED biochemistry, ordered through shared intermediates.

1. 3-Phosphonopyruvate => Phosphoenolpyruvate + H+
  phosphoenolpyruvate 2,3-phosphonomutase, rxn00462; EC 5.4.2.9; dG'0 -4.2 +/- 0.0 kcal/mol (openTECR)
2. H+ + 3-Phosphonopyruvate => CO2 + Phosphonoacetaldehyde
  3-phosphonopyruvate carboxy-lyase, rxn02845; EC 4.1.1.82
3. NAD + 2-Hydroxyethylphosphonate <=> NADH + H+ + Phosphonoacetaldehyde
  2-hydroxyethylphosphonate:NAD+ oxidoreductase, rxn16322; EC 1.1.1.309; dG'0 7.3 +/- 0.5 kcal/mol (eQuilibrator)
4. NADH + 2 H+ + 1-keto-2-phosphorylethylphosphonate => NAD + 1-hydroxy-2-phosphorylethylphosphonate
  1-hydroxy-2-phosphorylethylphosphonate dehydrogenase, rxn22311; EC 1.1.1.-; dG'0 -17.9 +/- 2.0 kcal/mol (dGPredictor)
5. ATP + 1,2-dihydroxyethylphosphonate <=> ADP + H+ + 1-hydroxy-2-phosphorylethylphosphonate
  1,2-dihydroxyethylphosphonate kinase, rxn22309; EC 2.7.1.-; dG'0 -3.9 +/- 0.4 kcal/mol (eQuilibrator)
6. L-Glutamate + H+ + 1-keto-2-phosphorylethylphosphonate => 2-Oxoglutarate + 1-amino-2-phosphorylethylphosphonate
  1-oxo-2-phosphorylethylphosphonate transaminase, rxn22312; EC 2.6.1.-
7. O2 + 2-Oxoglutarate + 2-Hydroxyethylphosphonate => CO2 + Succinate + 1,2-dihydroxyethylphosphonate
  2-hydroxyethylphosphonate 1-hydroxylase, rxn22310; EC 1.14.11.-
8. 1-amino-2-phosphorylethylphosphonate + Charged-LEU-tRNAs <=> Phosphate + H+ + [1-(2-amino-4-methylpentanamido)ethenyl]phosphonate + LEU-tRNAs
  1-amino-2-phosphorylethylphosphonate leucinyltransferase, rxn22313; EC 2.3.2.-
9. H+ + [1-(2-amino-4-methylpentanamido)ethenyl]phosphonate + Charged-GLY-tRNAs <=> desmethyl dehydrophos + GLY-tRNAs
  [1-(2-amino-4-methylpentanamido)ethenyl]phosphonate glycyltransferase, rxn22314; EC 2.3.2.-
10. S-Adenosyl-L-methionine + desmethyl dehydrophos => S-Adenosyl-homocysteine + H+ + A53868
  phosphonate O-methyltransferase, rxn22315; EC 2.1.1.-, 2.1.1.M5

Name of this MetaCyc pathway: dehydrophos biosynthesis
Classes: Antibiotic Biosynthesis; Secondary Metabolite Biosynthesis